Isopentenyl diphosphate biosynthesis via DXP pathway in Clostridium botulinum (strain 657 / Type Ba4)

Class: Isoprenoid biosynthesis

Sub-pathway: isopentenyl diphosphate from 1-deoxy-D-xylulose 5-phosphate
Step 1 of 6: 1-deoxy-D-xylulose 5-phosphate reductoisomerase, gene dxr (CLJ_B2651), UniProt C3L0C4, EC 1.1.1.267
  1-deoxy-D-xylulose 5-phosphate + NADPH + H(+) => 2-C-methyl-D-erythritol 4-phosphate + NADP(+) [RHEA:13717]
  Cofactors: Mg(2+), Mn(2+)
  Evidence for the pathway: by sequence model
Step 2 of 6: 2-C-methyl-D-erythritol 4-phosphate cytidylyltransferase, gene ispD (CLJ_B3816), UniProt C3KVS6, EC 2.7.7.60
  2-C-methyl-D-erythritol 4-phosphate + CTP + H(+) = 4-CDP-2-C-methyl-D-erythritol + diphosphate [RHEA:13429]
  Evidence for the pathway: by sequence model
Step 3 of 6: 4-diphosphocytidyl-2-C-methyl-D-erythritol kinase, gene ispE (CLJ_B0159), UniProt C3KYF7, EC 2.7.1.148
  4-CDP-2-C-methyl-D-erythritol + ATP = 4-CDP-2-C-methyl-D-erythritol 2-phosphate + ADP + H(+) [RHEA:18437]
  Evidence for the pathway: by sequence model
Step 4 of 6: 2-C-methyl-D-erythritol 2,4-cyclodiphosphate synthase, gene ispF (CLJ_B0100), UniProt C3KXW6, EC 4.6.1.12
  4-CDP-2-C-methyl-D-erythritol 2-phosphate = 2-C-methyl-D-erythritol 2,4-cyclic diphosphate + CMP [RHEA:23864]
  Cofactors: a divalent metal cation
  Function: Involved in the biosynthesis of isopentenyl diphosphate (IPP) and dimethylallyl diphosphate (DMAPP), two major building blocks of isoprenoid compounds. Catalyzes the conversion of 4-diphosphocytidyl-2-C-methyl-D-erythritol 2-phosphate (CDP-ME2P) to 2-C-methyl-D-erythritol 2,4-cyclodiphosphate (ME-CPP) with a corresponding release of cytidine 5-monophosphate (CMP).
  Evidence for the pathway: by sequence model
